Relations of Homo sapiens SSTR5-AS1 in Comparative Toxicogenomics Database, through Pathway Commons

SSTR5-AS1 is affected by 17beta-estradiol [PMID 31614463]; Resveratrol [PMID 26667767]; aflatoxin B1 [PMID 30157460, 32234424]; benzo[a]pyrene [PMID 27901495]; cyclosporin A [PMID 27989131]; dicrotophos [PMID 28302478]; lipopolysaccharide [PMID 26667767]; methylarsonous acid [PMID 23487506]; nickel sulfate [PMID 22714537]; sodium arsenite [PMID 34032870]; valproic acid [PMID 29154799]; zoledronic acid [PMID 24714768].